MNXR154452: 1-9-hexadecenoyl-sn-glycerol-3-phosphate O-acyltransferase (18:1(9Z)) (ACP Substrate)

Reaction: 1-9-hexadecenoyl-2-9-octadecenoyl-sn-glycerol-3-phosphate + acyl carrier protein = Cis-octadec-11-enoyl-[acyl-carrier protein] (n-C18:1) + 1-hexadec-9-enoyl-sn-glycerol 3-phosphate
Not balanced or not checked.
Compounds:
- 1-9-hexadecenoyl-2-9-octadecenoyl-sn-glycerol-3-phosphate (MNXM1093536; biggM:pa1619Z1819Z)
- acyl carrier protein (named as in the source reaction)
- Cis-octadec-11-enoyl-[acyl-carrier protein] (n-C18:1) (MNXM89950; biggM:octeACP), C29H53N2O8PS*, charge -1, SMILES [*]OP(=O)([O-])OCC(C)(C)C(O)C(=O)NCCC(=O)NCCSC(=O)CCCCCCCCCCCCCCCC=C
- 1-hexadec-9-enoyl-sn-glycerol 3-phosphate (MNXM91047; biggM:1hdec9eg3p)

The same reaction in each source database:
- BiGG AGPATACP_HDE_OLE_h (1-9-hexadecenoyl-sn-glycerol-3-phosphate O-acyltransferase (18:1(9Z)) (ACP Substrate)): Acyl carrier protein + 1-9-hexadecenoyl-2-9-octadecenoyl-sn-glycerol-3-phosphate = Cis-octadec-11-enoyl-[acyl-carrier protein] (n-C18:1) + 1-hexadec-9-enoyl-sn-glycerol 3-phosphate
